Data on one enzyme class from the literature (BRENDA) (part 2 of 8)
Reaction: ATP + 1,2-diacyl-sn-glycerol = ADP + 1,2-diacyl-sn-glycerol 3-phosphate

Loomis, C.R.; Walsh, J.P.; Bell, R.M. sn-1,2-Diacylglycerol kinase of Escherichia coli. Purification, reconstitution, and partial amino- and carboxyl-terminal analysis (1985), J. Biol. Chem., 260, 4091-4097.
Organisms: Escherichia coli
Substrates and products: ATP + sn-1,2-dioleoylglycerol -> ADP + sn-1,2-dioleoylglycerol 3-phosphate
Specific activity: 11.5 µmol/min/mg
Localisation: membrane (bound to)
Subunits: x * 13245, calculation from nucleotide sequence; x * 14300, SDS-PAGE
Molecular weight: 13245 Da (x * 13245, calculation from nucleotide sequence); 14300 Da (x * 14300, SDS-PAGE)
Cloning: a 100fold overproduction is obtained when dgkA is placed on a hybrid plasmid under control of the lambdapl promoter

Hee-Cheong, M.; Fletcher, T.; Kryski, S.K.; Severson, D.L. Diacylglycerol lipase and kinase activities in rat brain microvessels (1985), Biochim. Biophys. Acta, 883, 59-68.
Organisms: Rattus norvegicus
Substrates and products: ATP + 1-palmitoyl-2-oleoyl-sn-glycerol -> ADP + 1-palmitoyl-2-oleoyl-sn-glycerol 3-phosphate; ATP + 1-palmitoyl-2-oleoyl-sn-glycerol -> ADP + 1-palmitoyl-2-oleoyl-sn-glycerol 3-phosphate (about 60% of the activity with 1-palmitoyl-2-arachidonoyl-sn-glycerol)
Source tissue: brain; brain (microvessel); vascular system

Yamada, K.; Sakane, F.; Imai, S.; Tsushima, S.; Murakami, T.; Kanoh, H. Regulatory role of diacylglycerol kinase gamma in macrophage differentiation of leukemia cells (2003), Biochem. Biophys. Res. Commun., 305, 101-107.
Organisms: Homo sapiens
Natural substrates and products: ATP + 1,2-diacyl-sn-glycerol -> ADP + 1,2-diacyl-sn-glycerol 3-phosphate (DGKgamma negatively regulates macrophage differentiation through its catalytic action operating on the cytoskeleton)
Localisation: cytoplasm (prior to cell attachment, phorbol ester induce translocation of DGKgamma from the cytoplasm to the cell periphery); extracellular (prior to cell attachment, phorbol ester induce translocation of DGKgamma from the cytoplasm to the cell periphery)
Source tissue: granulocyte (enzyme expression remains almost unchanged in granulocytic differentiation pathway); granulocyte (enzyme expression remained almost unchanged in granulocytic differentiation pathway); HL-60 cell (level of DGKgamma is rapidly and markedly decreased upon cellular differentiation into macrophages); HL-60 cell (levels of DGKgamma mRNA/protein is rapidly and markedly decreased upon cellular differentiation into macrophages); U-937 cell (levels of DGKgamma mRNA/protein is rapidly and markedly decreased upon cellular differentiation into macrophages); U937 cell (level of DGKgamma is rapidly and markedly decreased upon cellular differentiation into macrophages)

Hurttia, H.; Leino, L. Subcellular localization of diacylglycerol kinase activity in stimulated and unstimulated human peripheral blood lymphocytes and neutrophils (1996), Biochem. Mol. Biol. Int., 40, 579-585.
Organisms: Homo sapiens
Inhibitors (-): R59022
Localisation: cytosol (in lymphocytes the basal activity is 1.6fold higher in the membrane fraction than in cytosol. In neutrophils the basal activity is identical in cytosol and mambrane-fraction); membrane (in lymphocytes the basal activity is 1.6fold higher in the membrane fraction than in cytosol. In neutrophils the basal activity is identical in cytosol and membrane-fraction)
Source tissue: lymphocyte; neutrophil; peripheral blood

Goto, K.; Kondo, H. Heterogeneity of diacylglycerol kinase in terms of molecular structure, biochemical characteristics and gene expression localization in the brain (1996), J. Lipid Mediat. Cell Signal., 14, 251-257.
Organisms: Rattus norvegicus
Natural substrates and products: ATP + 1,2-diacyl-sn-glycerol -> ADP + 1,2-diacyl-sn-glycerol 3-phosphate (the enzyme is involved in resynthesis of phosphatidylinositol by converting a second messenger diacylglycerol to phosphatidic acid)
Localisation: cytoplasmic vesicle (DGK-II); cytoplasmic vesicle (DGK-III); particle-bound (activity of DGK-I is recovered dominantly in the soluble fraction, that for DGK-II in the particulate fraction and that for DGK-III in soluble and particulate fraction); soluble (activity of DGK-I is recovered dominantly in the soluble fraction, that for DGK-II in the particulate fraction and that for DGK-III in soluble and particulate fraction)
Source tissue: brain; caudate putamen (neuron, DGK-II); cerebellar Purkinje cell (DGK-III); neuron (of accumbens nucleus, caudate-putamen and olfactory tubercle, DGK-II); nucleus accumbens (DGK-II); olfactory tubercle (DGK-II); oligodendrocyte (DGK-I); spleen (DGK-I); T-lymphocyte (DGK-I); thymus (DGK-I)
Cloning: high kinase activity is shown in COS cells transfected with either one of the three cDNAs for DGK-I, DGK-II or DGK-III

Tabellini, G.; Bortul, R.; Santi, S.; Riccio, M.; Baldini, G.; Cappellini, A.; Billi, A.M.; Berezney, R.; Ruggeri, A.; Cocco, L.; Martelli, A.M. Diacylglycerol kinase-theta is localized in the speckle domains of the nucleus (2003), Exp. Cell Res., 287, 143-154.
Organisms: Homo sapiens, Rattus norvegicus
Localisation: nucleus (DGK-theta is localized in the speckle domain of the nucleus) [Homo sapiens, Rattus norvegicus]
Source tissue: HeLa cell [Homo sapiens]; MCF-7 cell (mammary carcinoma) [Homo sapiens]; MDA-MB-453 cell (mammary carcinoma) [Homo sapiens]; PC-12 cell [Rattus norvegicus]
Subunits: x * 108000, enzyme from Hela cells, SDS-PAGE [Homo sapiens]; 1 * 110000, enzyme from cell line PC12, SDS-PAGE [Rattus norvegicus]; x * 110000, enzyme from cell lines MDA-MB-453 and MCF-7, SDS-PAGE [Homo sapiens]
Molecular weight: 108000 Da (x * 108000, enzyme from Hela cells, SDS-PAGE) [Homo sapiens]; 110000 Da (1 * 110000, enzyme from cell line PC12, SDS-PAGE) [Rattus norvegicus]; 110000 Da (x * 110000, enzyme from cell lines MDA-MB-453 and MCF-7, SDS-PAGE) [Homo sapiens]

Outram, S.V.; Crompton, T.; Merida, I.; Varas, A.; Martinez, A.C. Diacylglycerol kinase alpha activity promotes survival of CD4+ 8+ double positive cells during thymocyte development (2002), Immunology, 105, 391-398.
Organisms: Mus musculus
Natural substrates and products: ATP + 1,2-diacyl-sn-glycerol -> ADP + 1,2-diacyl-sn-glycerol 3-phosphate (high level expression of DGKalpha is induced following a signal transmitted through the pre-T-cell-receptor and the protein tyrosine kinase lck. Activity of DGKalpha contributes to survival in CD4+ 8+ double positive thymocytes as pharmacological inhibition of DGK activity results in death of this cell population both in cell suspension and thymic explants. DGKalpha promotes survival in theses thymocytes through a Bcl-regulated pathway)
Inhibitors (-): R59949 (DGKalpha)
Source tissue: brain (DGKalpha); T-cell (DGKalpha); thymocyte (DGKalpha)

Sakane, F.; Kanoh, H. Molecules in focus: diacylglycerol kinase (1997), Int. J. Biochem. Cell Biol., 29, 1139-1143.
Organisms: Homo sapiens, Mesocricetus auratus, Rattus norvegicus, Sus scrofa
Natural substrates and products: ATP + 1,2-diacyl-sn-glycerol -> ADP + 1,2-diacyl-sn-glycerol 3-phosphate [Homo sapiens, Rattus norvegicus, Mesocricetus auratus]; ATP + 1,2-diacyl-sn-glycerol -> ADP + 1,2-diacyl-sn-glycerol 3-phosphate (DGK-Ialpha is involved in IL-2-mediated lymphocyte proliferation) [Sus scrofa]
Metals and ions: Ca2+ (plus phosphatidylserine, activates enzyme DGK-Igamma) [Homo sapiens]; Ca2+ (plus phosphatidylserine, activates enzyme DGK-Ibeta) [Rattus norvegicus]; Ca2+ (plus phosphatidylserine, activates enzyme DGK-Ialpha) [Sus scrofa]
Source tissue: adrenal gland (DGK-Ibeta) [Rattus norvegicus]; brain [Sus scrofa]; brain (Purkinje cells, DGK-Igamma) [Rattus norvegicus]; brain (DGK-Vtheta, cerebellar cortex and hippocampus) [Homo sapiens]; brain (DGK-IIeta) [Mesocricetus auratus]; brain (neuron, DGK-Ibeta) [Rattus norvegicus]; brain (DGK-Ialpha) [Homo sapiens]; brain (DGK-IVksi) [Rattus norvegicus]; brain (oligodendrocyte, DGK-Ialpha) [Rattus norvegicus]; cerebellar Purkinje cell (DGK-Igamma) [Rattus norvegicus]; Hep-G2 cell (DGK-IIdelta) [Homo sapiens]; lung [Rattus norvegicus]; lung (DGK-IIeta) [Mesocricetus auratus]; neuron (of the brain, DGK-Ibeta) [Rattus norvegicus]; oligodendrocyte (of the brain, DGK-Ialpha) [Rattus norvegicus]; retina (DGK-Igamma) [Homo sapiens]; skeletal muscle (DGK-IVksi) [Homo sapiens, Rattus norvegicus]; skeletal muscle (DGK-IIdelta) [Homo sapiens]; T-lymphocyte [Homo sapiens, Rattus norvegicus]; T-lymphocyte (DGK-Ialpha) [Sus scrofa]; testis (DGK-IIeta) [Mesocricetus auratus]; testis (DGK-IIdelta and DGK-IIIepsilon) [Homo sapiens]; thymus [Rattus norvegicus]; thymus (DGK-IVksi) [Homo sapiens]
Subunits: x * 104000, DGK-IVksi, calculation from amino acid sequence [Homo sapiens, Rattus norvegicus]; x * 101400, DGK-Vtheta, calculation from amino acid sequence [Homo sapiens]; x * 130000, DGK-IIdelta, calculation from amino acid sequence [Homo sapiens]; x * 90300, DGK-Ibeta, calculation from amino acid sequence [Rattus norvegicus]; x * 89000, DGK-Igamma, calculation from amino acid sequence [Homo sapiens]; x * 82700, DGK-Ialpha, calculation from amino acid sequence [Homo sapiens]; x * 126800, DGK-IIeta, calculation from amino acid sequence [Mesocricetus auratus]; x * 88500, DGK-Igamma, calculation from amino acid sequence [Rattus norvegicus]; x *63900, DGK-IIIepsilon, calculation from amino acid sequence [Homo sapiens]; x * 82600, DGK-Ialpha, calculation from amino acid sequence [Sus scrofa]; x * 82200, DGK-Ialpha, calculation from amino acid sequence [Rattus norvegicus]
Molecular weight: 82200 Da (x * 82200, DGK-Ialpha, calculation from amino acid sequence) [Rattus norvegicus]; 82600 Da (x * 82600, DGK-Ialpha, calculation from amino acid sequence) [Sus scrofa]; 82700 Da (x * 82700, DGK-Ialpha, calculation from amino acid sequence) [Homo sapiens]; 88500 Da (x * 88500, DGK-Igamma, calculation from amino acid sequence) [Rattus norvegicus]; 89000 Da (x * 89000, DGK-Igamma, calculation from amino acid sequence) [Homo sapiens]; 90300 Da (x * 90300, DGK-Ibeta, calculation from amino acid sequence) [Rattus norvegicus]; 101400 Da (x * 101400, DGK-Vtheta, calculation from amino acid sequence) [Homo sapiens]; 104000 Da (x * 104000, DGK-IVksi, calculation from amino acid sequence) [Homo sapiens, Rattus norvegicus]; 126800 Da (x * 126800, DGK-IIeta, calculation from amino acid sequence) [Mesocricetus auratus]; 130000 Da (x * 130000, DGK-IIdelta, calculation from amino acid sequence) [Homo sapiens]

Wissing, J.B.; Riedel, B.; Behrbohm, H. Diacylglycerol- and phosphatidic acid-kinase studies in plant cell suspension cultures (1995), Biochem. Soc. Trans., 23, 867-871.
Organisms: Catharanthus roseus
Activators (+): Phospholipid (a combination of diacylglycerol and phospholipid exclusively leads to full activation)
Localisation: membrane

Lau, F.W.; Chen, X.; Bowie, J.U. Active sites of diacylglycerol kinase from Escherichia coli are shared between subunits (1999), Biochemistry, 38, 5521-5527.
Organisms: Escherichia coli
Substrates and products: ATP + 1,2-diacyl-sn-glycerol -> ADP + 1,2-diacyl-sn-glycerol 3-phosphate
KM: 0.12 mM for ATP (wild-type enzyme); 0.12 mM for ATP (ATP in form of MgATP2-); 0.14 mM for ATP (mutant enzyme E76L); 0.14 mM for ATP (ATP in form of MgATP2-); 0.33 mM for ATP (mutant enzyme E69C); 0.33 mM for ATP (ATP in form of MgATP2-); 0.44 mM for ATP (mutant enzyme N72S); 0.44 mM for ATP (ATP in form of MgATP2-); 0.91 mM for ATP (mutant enzyme A14Q); 0.91 mM for ATP (ATP in form of MgATP2-); 1.5 mM for ATP (mutant enzyme K94V); 1.5 mM for ATP (ATP in form of MgATP2-); 2.1 mM for ATP (mutant enzyme D95N); 2.1 mM for ATP (ATP in form of MgATP2-)
Localisation: membrane
Variants: A14Q (significantly impaired catalytic function, without evidence of gross structural alterations, subunit mixing experiments of mutant enzymes, subunit mixing experiments of mutant enzymes); D95N (significantly impaired catalytic function, without evidence of gross structural alterations. Km-value for MgATP2- raises 18fold, subunit mixing experiments of mutant enzymes); E69C (mutant enzyme has an altered structure even in SDS); E76L (significantly impaired catalytic function, without evidence of gross structural alterations, subunit mixing experiments of mutant enzymes); K94L (significantly impaired catalytic function, without evidence of gross structural alterations. Km-value for MgATP2- raises 13fold, subunit mixing experiments of mutant enzymes); N72S (significantly impaired catalytic function, without evidence of gross structural alterations, subunit mixing experiments of mutant enzymes)

Klauck, T.M.; Xu, X.; Mousseau, B.; Jaken, S. Cloning and characterization of a glucocorticoid-induced diacylglycerol kinase (1996), J. Biol. Chem., 271, 19781-19788.
Organisms: Mesocricetus auratus
Natural substrates and products: ATP + 1,2-diacyl-sn-glycerol -> ADP + 1,2-diacyl-sn-glycerol 3-phosphate (the enzyme plays a role in cellular processes by regulating the intracellular concentration of the second messenger diacylglycerol. DGKeta may play a more general role in regulating cellular diacylglycerol levels)
Source tissue: smooth muscle
Storage: 4°C, -20°C or -70°C, more than 50% of the activity is lost after overnight storage in presence of 10 or 20% glycerol
Cloning: insect cells infected with recombinant baculovirus containing the cDNA

Caricasole, A.; Bettini, E.; Sala, C.; Roncarati, R.; Kobayashi, N.; Caldara, F.; Goto, K.; Terstappen, G.C. Molecular cloning and characterization of the human diacylglycerol kinase beta (DGKbeta) gene: alternative splicing generates DGKbeta isotypes with different properties (2002), J. Biol. Chem., 277, 4790-4796.
Organisms: Homo sapiens
Localisation: cytoplasm (one variant of DGKbeta is associated with the plasma membrane, the other isoform is predominantly localized within the cytoplasm); plasma membrane (one variant of DGKbeta is associated with the plasma membrane, the other isoform is predominantly localized within the cytoplasm)
Source tissue: central nervous system (DGKbeta); uterus (DGKbeta)
Cloning: the DGKbeta gene can generate several enzyme isoforms which can display different expression levels and subcellular localization but similar enzymatic activities in vitro

Bunting, M.; Tang, W.; Zimmerman, G.A.; McIntyre, T.M.; Prescott, S.M. Molecular cloning and characterization of a novel human diacylglycerol kinase zeta (1996), J. Biol. Chem., 271, 10230-10236.
Organisms: Homo sapiens
Substrates and products: ATP + 1,2-dicapryl-sn-glycerol -> ADP + 1,2-dicapryl-sn-glycerol 3-phosphate (about 140% of the activity with sn-1,2-dioleoylglycerol); ATP + 1-oleoyl-2-palmitoyl-sn-glycerol -> ADP + 1-palmitoyl-2-oleoyl-sn-glycerol 3-phosphate (about 85% of the activity with sn-1,2-dioleoylglycerol, DGKksi); ATP + 1-palmitoyl-2-oleoyl-sn-glycerol -> ADP + 1-palmitoyl-2-oleoyl-sn-glycerol 3-phosphate (about 80% of the activity with sn-1,2-dioleoylglycerol); ATP + 1-palmitoyl-2-oleoyl-sn-glycerol -> ADP + 1-palmitoyl-2-oleoyl-sn-glycerol 3-phosphate (about 80% of the activity with sn-1,2-dioleoylglycerol, DGKksi); ATP + 1-stearoyl-2-arachidonoyl-sn-glycerol -> ADP + 1-stearoyl-2-arachidonoyl-sn-glycerol 3-phosphate (108% of the activity with sn-1,2-dioleoylglycerol); ATP + sn-1,2-dioleoylglycerol -> ADP + sn-1,2-dioleoylglycerol 3-phosphate (recombinant DGKksi); ATP + sn-1,3-dioleoylglycerol -> ADP + ? (about 10% of the activity with sn-1,2-dioleoylglycerol)
Metals and ions: Zinc (the enzyme contains two zinc fingers)
Source tissue: brain (DGKksi mRNA is expressed at high level); endothelium
Subunits: x * 103900, calculation from nucleotide sequence
Molecular weight: 103900 Da (x * 103900, calculation from nucleotide sequence)
Cloning: COS-7 cells transfected with DGKksi cDNA express a 117000 Da and a 114000 Da protein. The transfected cells also express increased diacylglycerol kinase activity, which is not altered in the presence of R59949

Bregoli, L.; Baldassare, J.J.; Raben, D.M. Nuclear diacylglycerol kinase-theta is activated in response to alpha-thrombin (2001), J. Biol. Chem., 276, 23288-23295.
Organisms: Cricetulus griseus
Natural substrates and products: ATP + 1,2-diacyl-sn-glycerol -> ADP + 1,2-diacyl-sn-glycerol 3-phosphate (nuclear DGK-theta is activated in response to alpha-thrombin)
Localisation: nucleus (agonist-induced activity of nuclear DGKthata activity, nuclear localization of DGKdelta)
Source tissue: IIC9 cell (a subclone of embryo fibroblasts)

Yamada, K.; Sakane, F.; Matsushima, N.; Kanoh, H. EF-hand motifs of alpha, beta and gamma isoforms of diacylglycerol kinase bind calcium with different affinities and conformational changes (1997), Biochem. J., 321, 59-64.
Organisms: Homo sapiens, Rattus norvegicus, Sus scrofa, Sus scrofa DGKalpha
Metals and ions: Ca2+ (enzyme requires Ca2+, dissociation constant is 0.0099 mM, hydrophobic region of the enzyme is masked by addition of Ca2+) [Sus scrofa]; Ca2+ (activity is independent of Ca2+, dissociation constant is 0.00089 mM, binding of Ca2+ results in exposure of hydrophobic amino acids) [Rattus norvegicus]; Ca2+ (enzyme can bind approximately 2 mol of Ca2+ per mol) [Homo sapiens, Rattus norvegicus, Sus scrofa]; Ca2+ (activity is independent of Ca2+, dissociation constant is 0.00044 mM, hydrophobic region of the enzyme is masked by addition of Ca2+) [Homo sapiens]
Cloning: cDNA subcloned into the EcoRI site of the simian virus 40-based expression vector pSRE [Homo sapiens, Rattus norvegicus, Sus scrofa]

Ding, L.; Traer, E.; McIntyre, T.M.; Zimmerman, G.A.; Prescott, S.M. The cloning and characterization of a novel human diacylglycerol kinase, DGKiota (1998), J. Biol. Chem., 273, 32746-32752.
Organisms: Homo sapiens
Natural substrates and products: ATP + 1,2-diacyl-sn-glycerol -> ADP + 1,2-diacyl-sn-glycerol 3-phosphate (DGKiota may have important cellular functions in retina and brain)
Localisation: cytoplasm (DGKiota); nucleus (DGKiota)
Source tissue: brain (the enzyme is highly expressed in hippocampus, caudate nucleus, occipital pole, cerebral cortex and cerebellum); caudate nucleus; cerebellum; cerebral cortex; hippocampus; occipital pole; retina
Cloning: COS-7 transfection

Badola, P.; Sanders, C.R.2nd. Escherichia coli diacylglycerol kinase is an evolutionarily optimized membrane enzyme and catalyzes direct phosphoryl transfer (1997), J. Biol. Chem., 272, 24176-24182.
Organisms: Escherichia coli
Reaction and mechanism: ATP + 1,2-diacyl-sn-glycerol = ADP + 1,2-diacyl-sn-glycerol 3-phosphate (random equilibrium mechanism)
Substrates and products: 2'-deoxy-ATP + sn-1,2-dihexanoylglycerol -> 2'-deoxy-ADP + sn-1,2-dihexanoylglycerol 3-phosphate; ADP + sn-1,2-dihexanoylglycerol -> AMP + sn-1,2-dihexanoylglycerol 3-phosphate (MgADP- is a very poor phosphoryl donor); ATP + sn-1,2-dihexanoylglycerol -> ADP + sn-1,2-dihexanoylglycerol 3-phosphate; GTP + sn-1,2-dihexanoylglycerol -> GDP + sn-1,2-dihexanoylglycerol 3-phosphate; ITP + sn-1,2-dihexanoylglycerol -> IDP + sn-1,2-dihexanoylglycerol 3-phosphate
Inhibitors (-): adenosine 5'-tetraphosphoryl-3-O-(1,2-dihexanoyl)-sn-glycerol
Ki: Ki-value for adenosine 5'-tetraphosphoryl-3-O-(1,2-dihexanoyl)-sn-glycerol is 0.036 mol%
KM: 1 mM for ADP (about, pH 6.8, 30°C, reaction with sn-2,3-dihexanoylglycerol); 2.6 mM for ATP (pH 6.8, 30°C, reaction with sn-2,3-dihexanoylglycerol); 4.2 mM for 2'-deoxy-ATP (pH 6.8, 30°C, reaction with sn-2,3-dihexanoylglycerol); 5.9 mM for ITP (pH 6.8, 30°C, reaction with sn-2,3-dihexanoylglycerol); 8.7 mM for GTP (pH 6.8, 30°C, reaction with sn-2,3-dihexanoylglycerol)
Localisation: membrane

Cipres, A.; Carrasco, S.; Merino, E.; Diaz, E.; Krishna, U.M.; Falck, J.R.; Martinez-A, C.; Merida, I. Regulation of Diacylglycerol Kinase a by Phosphoinositide 3-Kinase Lipid Products (2003), J. Biol. Chem., 278, 35629-35635.
Organisms: Mus musculus
Natural substrates and products: ATP + 1,2-diacyl-sn-glycerol -> ADP + 1,2-diacyl-sn-glycerol 3-phosphate (DAGKalpha is stimulated vby Src-like kinase-dependent phosphoinositide 3 kinase activation in lymphocytes. In vivo the increase in cellular levels of Src-like kinase-dependent phosphoinositide 3 kinase products is sufficient to induce DAGKalpha activation, allowing DAGKalpha relocation to the intact lymphocyte)
Localisation: plasma membrane (activation and relocalization to plasma membrane of DGKalpha is a direct consequence of PI3K activation)
Source tissue: lymphocyte

Murakami, T.; Sakane, F.; Imai, S.; Houkin, K.; Kanoh, H. Identification and characterization of two splice variants of human diacylglycerol kinase eta (2003), J. Biol. Chem., 278, 34364-34372.
Organisms: Homo sapiens
Natural substrates and products: ATP + 1,2-diacyl-sn-glycerol -> ADP + 1,2-diacyl-sn-glycerol 3-phosphate (the expression of DGKeta2 is suppressed by glucocorticoid in contrast to the marked induction of DGKeta1)
Localisation: cytoplasm (DGKeta1 and DGKeta2 are rapidly translocated from the cytoplasm to endosomes in response to stress stimuli. DGKeta1 is rapidly relocated back to the cytoplasm upon removal of stress stimuli. DGKeta2 exhibits sustained endosomal association); endosome (DGKeta1 and DGKeta2 are rapidly translocated from the cytoplasm to endosomes in response to stress stimuli. DGKeta1 is rapidly relocated back to the cytoplasm upon removal of stress stimuli. DGKeta2 exhibits sustained endosomal association. Oligomerization of DGKeta2 mediated by its SAM domain is largely responsible for its sustained endosomal localization)
Source tissue: brain (DGKeta1); colon (DGKeta1 and DGKeta2); kidney (DGKeta1 and DGKeta2); liver (DGKeta1); DGKeta1 is ubiquitously distributed in various tissues, DGKeta2 is detected only in testis, kidney and colon; ovary (DGKeta1); pancreas (DGKeta1); peripheral blood (DGKeta1); prostate (DGKeta1); small intestine (DGKeta1); spleen (DGKeta1); testis (DGKeta1 and DGKeta2); thymus (DGKeta1)
Subunits: x * 128000 DGKeta1, calculation from nucleotide sequence; x * 135000, DGKeta2, calculation from nucleotide sequence
Molecular weight: 128000 Da (x * 128000 DGKeta1, calculation from nucleotide sequence); 135000 Da (x * 135000, DGKeta2, calculation from nucleotide sequence)

Katagiri, Y.; Ito, T.; Saino-Saito, S.; Hozumi, Y.; Suwabe, A.; Otake, K.; Sata, M.; Kondo, H.; Sakane, F.; Kanoh, H.; Kubota, I.; Goto, K. Expression and localization of diacylglycerol kinase isozymes and enzymatic features in rat lung (2005), Am. J. Physiol., 288, L1171-1178.
Organisms: Rattus norvegicus
Natural substrates and products: ATP + 1,2-diacylglycerol -> ADP + 1,2-diacyl-sn-glycerol 3-phosphate (second messenger and intermediate in lipid synthesis)
Substrates and products: ATP + 1,2-diacylglycerol -> ADP + 1,2-diacyl-sn-glycerol 3-phosphate (product: i.e. phosphatidic acid)
Cofactors: ATP
Metals and ions: Mg2+
Localisation: cytoplasm (isozyme alpha); nucleus (isozyme zeta)
Source tissue: alveolar type II cell (isozymes DGKalpha and DGKzeta); embryo; lung (at different developmental stages, isozyme spatiotemporal expression pattern, changes during development, overview); macrophage (alveolar, isozymes DGKalpha and DGKzeta); expression profile of isozymes during development

Abe, T.; Lu, X.; Jiang, Y.; Boccone, C.E.; Qian, S.; Vattem, K.M.; Wek, R.C.; Walsh, J.P. Site-directed mutagenesis of the active site of diacylglycerol kinase alpha: calcium and phosphatidylserine stimulate enzyme activity via distinct mechanisms (2003), Biochem. J., 375, 673-680.
Organisms: Sus scrofa
Reaction and mechanism: ATP + 1,2-diacyl-sn-glycerol = ADP + 1,2-diacyl-sn-glycerol 3-phosphate (C-terminal active site comprises residues 371-501, the C1 domain is absolutely required for catalytic activity, residues Asp434, Asp650, Asp465, and Asp497 are involved)
Natural substrates and products: ATP + 1,2-diacylglycerol -> ADP + 1,2-diacyl-sn-glycerol 3-phosphate (reaction takes place during stimulated phosphatidylinositol turnover)
Substrates and products: ATP + 1,2-diacylglycerol -> ADP + 1,2-diacyl-sn-glycerol 3-phosphate
Cofactors: ATP
Metals and ions: Ca2+ (activates in vitro, interacts via N-terminal RVH motif and EF hands); Mg2+ (coordidating bivalent metal ion is involved in substrate binding)
Activators (+): acidic phospholipids (activation in vitro); phosphatidylserine (10-20 mol% result in 7.5-7.8fold activation of the recombinant wild-type enzyme, 3.8fold of the recombinant mutant DELTA196, and 6.5fold of the recombinant mutant DELTA332)
Localisation: membrane
Variants: D434A (site-directed mutagenesis, inactive mutant); D434N (site-directed mutagenesis, inactive mutant); D465A (site-directed mutagenesis, inactive mutant); D465N (site-directed mutagenesis, 0.1% of wild-type activity); D497A (site-directed mutagenesis, inactive mutant); D497N (site-directed mutagenesis, 0.9% of wild-type activity, reduced stimulation by Ca2+ and phosphatidylserine compared to the wild-type enzyme); D529A (site-directed mutagenesis, 1.1% of wild-type activity); D529N (site-directed mutagenesis, 5.5% of wild-type activity, unaltered stimulation by Ca2+ and phosphatidylserine compared to the wild-type enzyme); D650A (site-directed mutagenesis, inactive mutant); D650N (site-directed mutagenesis, inactive mutant); D697A (site-directed mutagenesis, 1.4% of wild-type activity); D697N (site-directed mutagenesis, 4.0% of wild-type activity, reduced stimulation by Ca2+ and phosphatidylserine compared to the wild-type enzyme); construction of deletion mutants DELTA196, lacking the RVH motif and the EF hand, and DELTA332, lacking the RVH motif, the EF hand, and the C1 domain, mutant DELTA332 shows 50% of wild-type activity
Cloning: expression of wild-type and deletion mutant enzymes in COS-1 cells, expression of wild-type and point mutant enzymes in the enzyme-deficient Saccharomyces cerevisiae strain WY294
Purification: partially, recombinant wild-type and point mutant enzymes from yeast by ion exchange chromatography

Clark, E.H.; East, J.M.; Lee, A.G. The role of tryptophan residues in an integral membrane protein: diacylglycerol kinase (2003), Biochemistry, 42, 11065-11073.
Organisms: Escherichia coli
Natural substrates and products: ATP + 1,2-diacylglycerol <=> ADP + 1,2-diacyl-sn-glycerol 3-phosphate
Substrates and products: ATP + 1,2-diacylglycerol <=> ADP + 1,2-diacyl-sn-glycerol 3-phosphate (product: i.e. phosphatidic acid)
Cofactors: ADP; ATP
Metals and ions: Mg2+
KM: kinetics, recombinant wild-type and mutant enzymes
Specific activity: 23 µmol/min/mg (purified recombinant mutant W25L); 26 µmol/min/mg (purified recombinant mutant W18L/W25L/W47L); 36 µmol/min/mg (purified recombinant mutant W18L/W25L/W47L/W117L); 42 µmol/min/mg (purified recombinant mutant W18L/W25L); 61 µmol/min/mg (purified recombinant mutant W18L); 77 µmol/min/mg (purified recombinant mutant W18L/W47L/W117L); 102 µmol/min/mg (purified recombinant wild-type enzyme)
Localisation: membrane (integral membrane protein)
Variants: W112L (site-directed mutagenesis, inactive mutant); W117L (site-directed mutagenesis, inactive mutant); W18L (site-directed mutagenesis, reduced activity compared to the wild-type enzyme); W18L/W25L (site-directed mutagenesis, reduced activity compared to the wild-type enzyme); W18L/W25L/W112L/W117L (site-directed mutagenesis, inactive mutant); W18L/W25L/W47L (site-directed mutagenesis, reduced activity compared to the wild-type enzyme); W18L/W25L/W47L/W112L (site-directed mutagenesis, inactive mutant); W18L/W25L/W47L/W117L (site-directed mutagenesis, reduced activity compared to the wild-type enzyme); W18L/W47L/W112L/W117L (site-directed mutagenesis, inactive mutant); W18L/W47L/W117L (site-directed mutagenesis, reduced activity compared to the wild-type enzyme); W25L (site-directed mutagenesis, reduced activity compared to the wild-type enzyme); W25L/W47L/W112L/W117L (site-directed mutagenesis, inactive mutant)
pH optimum: 6.9 (assay at)
Temperature optimum: 25 °C (assay at)
Cloning: expression of His-tagged wild-type and mutant enzymes
Purification: recombinant HIs-tagged wild-type and mutant enzymes

Epand, R.M.; Kam, A.; Bridgelal, N.; Saiga, A.; Topham, M.K. The alpha isoform of diacylglycerol kinase exhibits arachidonoyl specificity with alkylacylglycerol (2004), Biochemistry, 43, 14778-14783.
Organisms: Mammalia
Natural substrates and products: ATP + 1,2-diacylglycerol -> ADP + 1,2-diacyl-sn-glycerol 3-phosphate
Substrates and products: ATP + 1,2-dioleoyl-sn-glycerol -> ADP + 1,2-dioleoyl-sn-glycerol 3-phosphate; ATP + 1-O-hexanoyl-2-arachidonoyl-sn-glycerol -> ADP + 1-O-hexanoyl-2-arachidonoyl-sn-glycerol 3-phosphate (preferred by isozyme DGKzeta and isozyme DGKalpha); ATP + 1-O-hexanoyl-2-oleoyl-sn-glycerol -> ADP + 1-O-hexanoyl-2-oleoyl-sn-glycerol 3-phosphate; ATP + 1-stearoyl-2-arachidonoyl-sn-glycerol -> ADP + 1-stearoyl-2-arachidonoyl-sn-glycerol 3-phosphate; isozymes DGKzeta, DGKalpha, and DGKepsilon utilize 1-alkyl-2-acyl-glycerols as substrates, addition of cholesterol and/or phosphatidylethanolamine reduce the substrate specificity
Cofactors: ATP
Metals and ions: Ca2+ (dependent on, maximal below 0.01 mM); Mg2+; effects of liposome composition on substrate specificity and catalytic activity level of the isozymes
Inhibitors (-): addition of cholesterol and/or phosphatidylethanolamine reduce the substrate specificity
KM: Km values of isozymes DGKzeta, DGKepsilon, and DGKalpha with different substrates in mol%
Specific activity: activity measurment of enzyme solubilized in liposomes consisting different amounts of 1,2-dioleoylphosphatidylcholine, 1,2-dioleoylphosphatidylethanolamine, and 1,2-dioleoylphosphatidylserine, overview; 0.0002-0.018 µmol/min/mg (substrate specificity and catalytic activity level of the isozymes at different liposome compositions)
Localisation: membrane
Source tissue: tissue-specific expression of isozymes
pH optimum: 7.5-8 (assay at)
Temperature optimum: 25 °C (assay at)

Ostroski, M.; Tu-Sekine, B.; Raben, D.M. Analysis of a novel diacylglycerol kinase from Dictyostelium discoideum: DGKA (2005), Biochemistry, 44, 10199-10207.
Organisms: Dictyostelium discoideum, Dictyostelium discoideum HL5
Reaction and mechanism: ATP + 1,2-diacyl-sn-glycerol = ADP + 1,2-diacyl-sn-glycerol 3-phosphate (catalytic and regulatory mechanisms) [Dictyostelium discoideum]
Natural substrates and products: ATP + 1,2-diacylglycerol -> ADP + 1,2-diacyl-sn-glycerol 3-phosphate [Dictyostelium discoideum, Dictyostelium discoideum HL5]
Substrates and products: ATP + 1,2-dihexanoyl-sn-glycerol -> ADP + 1,2-dihexanoyl-sn-glycerol 3-phosphate [Dictyostelium discoideum, Dictyostelium discoideum HL5]; ATP + 1,2-dioctanoyl-sn-glycerol -> ADP + 1,2-dioctanoyl-sn-glycerol 3-phosphate (preferred substrate) [Dictyostelium discoideum, Dictyostelium discoideum HL5]; ATP + 1,2-dioleoyl-sn-glycerol -> ADP + 1,2-dioleoyl-sn-glycerol 3-phosphate [Dictyostelium discoideum, Dictyostelium discoideum HL5]
Cofactors: ATP [Dictyostelium discoideum]
Activators (+): phosphatidic acid (highly stimulating) [Dictyostelium discoideum]; phosphatidylinositol 4,5-bisphosphate (highly stimulating) [Dictyostelium discoideum]; phosphatidylserine (strong activation) [Dictyostelium discoideum]
KM: kinetics, follow a Michaelis-Menten mechanism in case of medium-chain diacylglycerols, and are strongly dependent on detergent concentration and sort used in the micelles in the assay in case of longer-chain substrates showing sigmoidal kinetics, overview [Dictyostelium discoideum]
pH optimum: 7 (assay at) [Dictyostelium discoideum]
Temperature optimum: 37 °C (assay at) [Dictyostelium discoideum]
Purification: native enzyme, by ultracentrifugation, gel filtration, and antibody affinity chromatography [Dictyostelium discoideum]

Enzyme: EC 2.7.1.107: diacylglycerol kinase (ATP).
Yamada 2003, Protein: DGKgamma
Yamada 2003, Names used: DGKgamma
Goto 1996, Protein: DGK-I, DGK-II and DGK-III
Tabellini 2003, Protein: DGK-theta [Homo sapiens, Rattus norvegicus]
Klauck 1996, Protein: DGKH (Q64398)
Caricasole 2002, Protein: DGKB (Q9Y6T7) (DGKbeta)
Bunting 1996, Protein: DGKZ (Q13574)
Yamada 1997, Protein: DGKgamma [Homo sapiens]; DGKbeta [Rattus norvegicus]; DGKalpha [Sus scrofa, Sus scrofa DGKalpha]
Murakami 2003, Protein: DGKH (Q86XP1) (DGKeta1 and DGKeta2)
Katagiri 2005, Protein: isozymes DGKalpha, DGKzeta, and DGKepsilon
Katagiri 2005, Names used: DGK
Abe 2003, Names used: DAGK; diacylglycerol kinase alpha
Clark 2003, Names used: DGK
Epand 2004, Protein: 9 different isozymes
Epand 2004, Names used: DGK
Ostroski 2005, Names used: DGKA [Dictyostelium discoideum]